L-histidine degradation into L-glutamate in Hyphomonas neptunium (strain ATCC 15444)

Class: Amino-acid degradation

Sub-pathway: N-formimidoyl-L-glutamate from L-histidine
Step 1 of 3: Histidine ammonia-lyase, gene hutH (HNE_2396), UniProt Q0BZK2, EC 4.3.1.3
  L-histidine = trans-urocanate + NH4(+) [RHEA:21232]
  Location: Cytoplasm
  Evidence for the pathway: by sequence model
Step 2 of 3: Urocanate hydratase, gene hutU (HNE_2398), UniProt Q0BZK0, EC 4.2.1.49
  4-imidazolone-5-propanoate = trans-urocanate + H2O [RHEA:13101]
  Cofactors: NAD(+)
  Location: Cytoplasm
  Evidence for the pathway: by sequence model
Step 3 of 3: Imidazolonepropionase, gene hutI (HNE_2395), UniProt Q0BZK3, EC 3.5.2.7
  4-imidazolone-5-propanoate + H2O = N-formimidoyl-L-glutamate [RHEA:23660]
  Cofactors: Zn(2+), Fe(3+)
  Location: Cytoplasm
  Function: Catalyzes the hydrolytic cleavage of the carbon-nitrogen bond in imidazolone-5-propanoate to yield N-formimidoyl-L-glutamate. It is the third step in the universal histidine degradation pathway.
  Evidence for the pathway: by sequence model
